# NIAP homotetramer

Organism: Homo sapiens
Source: CORUM
Cell line: HeLa cells
Purification: coimmunoprecipitation; far western blotting
Reference: PMID 15280366

The expression of NAIP in macrophages and the structural organization of the NAIP raise the possibility that the protein function may be activated by pathogen-associated molecular patterns concomitant with proinflammatory caspases. The authors propose therefore that a key role of NAIP may therefore be to allow caspase-1 activation while suppressing unintentional activation of caspase-3/7 and -9. NAIP exists as a tetramer in both the presence and absence of ATP. NAIP (1403 aa) = splice variant/isoform;

Subunits (1):
- NAIP (NLR family apoptosis inhibitory protein): Baculoviral IAP repeat-containing protein 1; 4 copies

Synonyms: Homotetrameric complex NIAP
Functions: regulation of programmed cell death; protein tetramerization
